Chorismate synthase (gene AROC, UniProt Q6A8I4, HMDBP12979); also called CS, 5-enolpyruvylshikimate-3-phosphate phospholyase

Organism: Cutibacterium acnes KPA171202
EC: 4.2.3.5
Specific function: Catalyzes the anti-1,4-elimination of the C-3 phosphate and the C-6 proR hydrogen from 5-enolpyruvylshikimate-3-phosphate (EPSP) to yield chorismate, which is the branch point compound that serves as the starting substrate for the three terminal pathways of aromatic amino acid biosynthesis. This reaction introduces a second double bond into the aromatic ring system.
Domains: Chorismate_synt (PF01264)

Pathways
Biosynthesis of amino acids (map01230); Biosynthesis of secondary metabolites (map01110); chorismate biosynthesis; Phenylalanine, tyrosine and tryptophan biosynthesis (map00400)

Associated metabolites
D-Erythrose

Gene Ontology
Biological process: cellular amino acid biosynthetic process; aromatic amino acid family biosynthetic process; chorismate biosynthetic process
Molecular function: chorismate synthase activity

References
PMID 15286373